Pentose phosphate pathway in Kocuria rhizophila (strain ATCC 9341 / DSM 348 / NBRC 103217 / DC2201)

Class: Carbohydrate degradation

Sub-pathway: D-glyceraldehyde 3-phosphate and beta-D-fructose 6-phosphate from D-ribose 5-phosphate and D-xylulose 5-phosphate (non-oxidative stage)
Step 2 of 3: Transaldolase, gene tal (KRH_12180), UniProt B2GH92, EC 2.2.1.2
  D-sedoheptulose 7-phosphate + D-glyceraldehyde 3-phosphate = D-erythrose 4-phosphate + beta-D-fructose 6-phosphate [RHEA:17053]
  Location: Cytoplasm
  Evidence for the pathway: by sequence model
